# PAQR8
Organism: Homo sapiens
Protein name: Membrane progestin receptor beta

Ligands in cell-cell communication lists:
1. HSD3B1 (3 beta-hydroxysteroid dehydrogenase/Delta 5-->4-isomerase type 1): listed by Pavlicev 2017